MIR3916 (Homo sapiens): relations recorded in Comparative Toxicogenomics Database

MIR3916 is affected by Lactic Acid [PMID 30851411]; Resveratrol [PMID 26667767]; chromium(6+) [PMID 35101437]; hydrogen peroxide [PMID 26339600]; lipopolysaccharide [PMID 26667767].